Aurkb
Organism: Mus musculus
Protein name: Aurora kinase B

Ligands in cell-cell communication lists:
Rb1 (Retinoblastoma-associated protein): listed by Ding 2016